MNXR103561: Bile Acid-CoA:Amino Acid N-Acyltransferase

Reaction: deoxycholoyl-CoA (MNXM1104465) + taurine (MNXM282) = H(+) (MNXM1) + CoA (MNXM727276) + taurodeoxycholate (MNXM9132)
Mass and charge balanced.

The same reaction in each source database:
- BiGG RE1846C (Bile Acid-CoA:Amino Acid N-Acyltransferase): Coenzyme A + H+ + Taurodeoxycholate = Taurine C2H7NO3S + Deoxycholoyl-CoA
- BiGG RE1846X (RE1846): Coenzyme A + H+ + Taurodeoxycholate = Taurine C2H7NO3S + Deoxycholoyl-CoA
- VMH RE1846C: Taurine + deoxycholoyl-CoA => h + Coenzyme A + Taurodeoxycholic acid
- VMH RE1846X: Taurine + deoxycholoyl-CoA => h + Coenzyme A + Taurodeoxycholic acid
